Caption: Glucose, fructose, and benzoate metabolism in P. putida KT2440 through the Entner-Doudoroff (ED) pathway, the Embden-Meyerhof-Parnas (EMP) pathway, and the β-ketoadipate pathway. Glucose transport into the cytoplasm is mediated through an ABC uptake system and phosphorylated to glucose-6-phosphate (G6P) and further to 6-phosphogluconate (6PG). Alternatively, glucose diffuses into the periplasm and is converted into gluconate and 2-ketogluconate (). These intermediates are transported to the cytoplasm and are subsequently phosphorylated and reduced to 6-phosphogluconate, which is further metabolized by Entner-Doudoroff pathway enzymes or the pentose phosphate pathway enzymes. Fructose is transported into the cytoplasm by a PTS permease system and converted first to fructose-1-phosphate (F1P) and then to fructose-1,6-bisphosphate (FBP). FBP can then follow a reverse/anabolic EMP route and then enter the ED pathway or be processed by the standard glycolytic EMP route. Benzoate uptake into the cytoplasm is mediated by a permease () and is then processed by the β-ketoadipate pathway enzymes, resulting in the central intermediates acetyl coenzyme A (AcCoA) and succinate (SUCC). The metabolic intermediates involved in the corresponding pathways are abbreviated as follows: F6P, fructose-6-phosphate; R5P, ribulose-5-phosphate; GAP, glyceraldehyde-3-phosphate; DHAP, dihydroxyacetone phosphate; PYR, pyruvate.
Paper: The Functional Structure of Central Carbon Metabolism in Pseudomonas putida KT2440. Suresh Sudarsan, et al. Appl Environ Microbiol. 2014 Sep;80(17):5292-5303. PMC4136102, F1
Pathway figure: Glucose, fructose, and benzoate metabolism in P
